Dusp3 (MGI:MGI:1919599)
GO-CAM causal activity model. Organism: Mus musculus.

Annotated activities:
- Dusp3 acts causally upstream of or within protein dephosphorylation [direct assay: PMID 18035061]
- Dusp3 has phosphoprotein phosphatase activity [direct assay: PMID 18035061]
- Dusp3 has protein kinase binding [sequence orthology: PMID 22572157]
- Dusp3 has protein tyrosine/serine/threonine phosphatase activity [direct assay: PMID 11432789]